Curated chemical-gene interactions, Comparative Toxicogenomics Database (part 3 of 3)
Organism: Mus musculus

- [N-nitroso-tris-chloroethylurea co-treated with the compound] results in decreased expression of SBSPON mRNA (PMID 27935865)
- [N-nitroso-tris-chloroethylurea co-treated with the compound] results in decreased expression of SCGB1B3 mRNA (PMID 27935865)
- [N-nitroso-tris-chloroethylurea co-treated with the compound] results in decreased expression of SCGB2B20 mRNA (PMID 27935865)
- [N-nitroso-tris-chloroethylurea co-treated with the compound] results in decreased expression of SCGB2B7 mRNA (PMID 27935865)
- [N-nitroso-tris-chloroethylurea co-treated with the compound] results in decreased expression of SCGB3A2 mRNA (PMID 27935865)
- [N-nitroso-tris-chloroethylurea co-treated with the compound] results in decreased expression of SCN2A mRNA (PMID 27935865)
- [N-nitroso-tris-chloroethylurea co-treated with the compound] results in decreased expression of SCN4A mRNA (PMID 27935865)
- [N-nitroso-tris-chloroethylurea co-treated with the compound] results in decreased expression of SCN4B mRNA (PMID 27935865)
- [N-nitroso-tris-chloroethylurea co-treated with the compound] results in decreased expression of SCN7A mRNA (PMID 27935865)
- [N-nitroso-tris-chloroethylurea co-treated with the compound] results in decreased expression of SCUBE1 mRNA (PMID 27935865)
- [N-nitroso-tris-chloroethylurea co-treated with the compound] results in decreased expression of SEC31B mRNA (PMID 27935865)
- [N-nitroso-tris-chloroethylurea co-treated with the compound] results in increased expression of SELE mRNA (PMID 27935865)
- [N-nitroso-tris-chloroethylurea co-treated with the compound] results in increased expression of SELP mRNA (PMID 27935865)
- [N-nitroso-tris-chloroethylurea co-treated with the compound] results in increased expression of SERPINB3C mRNA (PMID 27935865)
- [N-nitroso-tris-chloroethylurea co-treated with the compound] results in increased expression of SERPINB9B mRNA (PMID 27935865)
- [N-nitroso-tris-chloroethylurea co-treated with the compound] results in increased expression of SERPINB9F mRNA (PMID 27935865)
- [N-nitroso-tris-chloroethylurea co-treated with the compound] results in decreased expression of SFRP2 mRNA (PMID 27935865)
- [N-nitroso-tris-chloroethylurea co-treated with the compound] results in decreased expression of SFRP4 mRNA (PMID 27935865)
- [N-nitroso-tris-chloroethylurea co-treated with the compound] results in decreased expression of SFTPA1 mRNA (PMID 27935865)
- [N-nitroso-tris-chloroethylurea co-treated with the compound] results in decreased expression of SGCA mRNA (PMID 27935865)
- [N-nitroso-tris-chloroethylurea co-treated with the compound] results in decreased expression of SGCE mRNA (PMID 27935865)
- [N-nitroso-tris-chloroethylurea co-treated with the compound] results in decreased expression of SGCG mRNA (PMID 27935865)
- [N-nitroso-tris-chloroethylurea co-treated with the compound] results in decreased expression of SH2D1B1 mRNA (PMID 27935865)
- [N-nitroso-tris-chloroethylurea co-treated with the compound] results in increased expression of SH2D5 mRNA (PMID 27935865)
- [N-nitroso-tris-chloroethylurea co-treated with the compound] results in decreased expression of SH2D7 mRNA (PMID 27935865)
- [N-nitroso-tris-chloroethylurea co-treated with the compound] results in decreased expression of SHE mRNA (PMID 27935865)
- [N-nitroso-tris-chloroethylurea co-treated with the compound] results in decreased expression of SLC17A8 mRNA (PMID 27935865)
- [N-nitroso-tris-chloroethylurea co-treated with the compound] results in decreased expression of SLC25A34 mRNA (PMID 27935865)
- [N-nitroso-tris-chloroethylurea co-treated with the compound] results in decreased expression of SLC25A53 mRNA (PMID 27935865)
- [N-nitroso-tris-chloroethylurea co-treated with the compound] results in decreased expression of SLC26A7 mRNA (PMID 27935865)
- [N-nitroso-tris-chloroethylurea co-treated with the compound] results in decreased expression of SLC2A4RG-PS mRNA (PMID 27935865)
- [N-nitroso-tris-chloroethylurea co-treated with the compound] results in decreased expression of SLC2A5 mRNA (PMID 27935865)
- [N-nitroso-tris-chloroethylurea co-treated with the compound] results in increased expression of SLC2A6 mRNA (PMID 27935865)
- [N-nitroso-tris-chloroethylurea co-treated with the compound] results in decreased expression of SLC38A5 mRNA (PMID 27935865)
- [N-nitroso-tris-chloroethylurea co-treated with the compound] results in decreased expression of SLC4A5 mRNA (PMID 27935865)
- [N-nitroso-tris-chloroethylurea co-treated with the compound] results in decreased expression of SLC5A7 mRNA (PMID 27935865)
- [N-nitroso-tris-chloroethylurea co-treated with the compound] results in increased expression of SLC6A12 mRNA (PMID 27935865)
- [N-nitroso-tris-chloroethylurea co-treated with the compound] results in decreased expression of SLC6A15 mRNA (PMID 27935865)
- [N-nitroso-tris-chloroethylurea co-treated with the compound] results in decreased expression of SLC6A17 mRNA (PMID 27935865)
- [N-nitroso-tris-chloroethylurea co-treated with the compound] results in decreased expression of SLCO4C1 mRNA (PMID 27935865)
- [N-nitroso-tris-chloroethylurea co-treated with the compound] results in decreased expression of SLCO5A1 mRNA (PMID 27935865)
- [N-nitroso-tris-chloroethylurea co-treated with the compound] results in increased expression of SLIT1 mRNA (PMID 27935865)
- [N-nitroso-tris-chloroethylurea co-treated with the compound] results in decreased expression of SLN mRNA (PMID 27935865)
- [N-nitroso-tris-chloroethylurea co-treated with the compound] results in decreased expression of SMAD9 mRNA (PMID 27935865)
- [N-nitroso-tris-chloroethylurea co-treated with the compound] results in decreased expression of SMGC mRNA (PMID 27935865)
- [N-nitroso-tris-chloroethylurea co-treated with the compound] results in decreased expression of SMIM10L2A mRNA (PMID 27935865)
- [N-nitroso-tris-chloroethylurea co-treated with the compound] results in decreased expression of SMOC1 mRNA (PMID 27935865)
- [N-nitroso-tris-chloroethylurea co-treated with the compound] results in decreased expression of SMPX mRNA (PMID 27935865)
- [N-nitroso-tris-chloroethylurea co-treated with the compound] results in decreased expression of SMTNL1 mRNA (PMID 27935865)
- [N-nitroso-tris-chloroethylurea co-treated with the compound] results in decreased expression of SNCAIP mRNA (PMID 27935865)
- the compound inhibits the reaction [[Choline deficiency co-treated with Methionine deficiency] results in decreased expression of SOD1 mRNA] (PMID 18513333)
- [N-nitroso-tris-chloroethylurea co-treated with the compound] results in decreased expression of SORCS1 mRNA (PMID 27935865)
- [N-nitroso-tris-chloroethylurea co-treated with the compound] results in decreased expression of SOX10 mRNA (PMID 27935865)
- [N-nitroso-tris-chloroethylurea co-treated with the compound] results in decreased expression of SOX8 mRNA (PMID 27935865)
- [N-nitroso-tris-chloroethylurea co-treated with the compound] results in decreased expression of SPARCL1 mRNA (PMID 27935865)
- [N-nitroso-tris-chloroethylurea co-treated with the compound] results in decreased expression of SPEG mRNA (PMID 27935865)
- [N-nitroso-tris-chloroethylurea co-treated with the compound] results in increased expression of SPINK12 mRNA (PMID 27935865)
- [N-nitroso-tris-chloroethylurea co-treated with the compound] results in decreased expression of SPON1 mRNA (PMID 27935865)
- [N-nitroso-tris-chloroethylurea co-treated with the compound] results in increased expression of SPRR1B mRNA (PMID 27935865)
- [N-nitroso-tris-chloroethylurea co-treated with the compound] results in increased expression of SPRR2B mRNA (PMID 27935865)
- [N-nitroso-tris-chloroethylurea co-treated with the compound] results in increased expression of SPRR2D mRNA (PMID 27935865)
- [N-nitroso-tris-chloroethylurea co-treated with the compound] results in increased expression of SPRR2E mRNA (PMID 27935865)
- [N-nitroso-tris-chloroethylurea co-treated with the compound] results in increased expression of SPRR2F mRNA (PMID 27935865)
- [N-nitroso-tris-chloroethylurea co-treated with the compound] results in increased expression of SPRR2G mRNA (PMID 27935865)
- [N-nitroso-tris-chloroethylurea co-treated with the compound] results in increased expression of SPRR2H mRNA (PMID 27935865)
- [N-nitroso-tris-chloroethylurea co-treated with the compound] results in increased expression of SPRR2I mRNA (PMID 27935865)
- [N-nitroso-tris-chloroethylurea co-treated with the compound] results in increased expression of SPRR2J-PS mRNA (PMID 27935865)
- [N-nitroso-tris-chloroethylurea co-treated with the compound] results in increased expression of SPRR2K mRNA (PMID 27935865)
- [N-nitroso-tris-chloroethylurea co-treated with the compound] results in decreased expression of SRL mRNA (PMID 27935865)
- [N-nitroso-tris-chloroethylurea co-treated with the compound] results in decreased expression of SRPX mRNA (PMID 27935865)
- [N-nitroso-tris-chloroethylurea co-treated with the compound] results in decreased expression of STAC3 mRNA (PMID 27935865)
- [N-nitroso-tris-chloroethylurea co-treated with the compound] results in increased expression of STFA2 mRNA (PMID 27935865)
- [N-nitroso-tris-chloroethylurea co-treated with the compound] results in increased expression of STFA2L1 mRNA (PMID 27935865)
- [N-nitroso-tris-chloroethylurea co-treated with the compound] results in increased expression of STFA3 mRNA (PMID 27935865)
- [N-nitroso-tris-chloroethylurea co-treated with the compound] results in decreased expression of STX1B mRNA (PMID 27935865)
- [N-nitroso-tris-chloroethylurea co-treated with the compound] results in decreased expression of STYXL2 mRNA (PMID 27935865)
- [N-nitroso-tris-chloroethylurea co-treated with the compound] results in decreased expression of SULT1C1 mRNA (PMID 27935865)
- [N-nitroso-tris-chloroethylurea co-treated with the compound] results in decreased expression of SULT1C2 mRNA (PMID 27935865)
- [N-nitroso-tris-chloroethylurea co-treated with the compound] results in decreased expression of SUSD5 mRNA (PMID 27935865)
- [N-nitroso-tris-chloroethylurea co-treated with the compound] results in decreased expression of SVEP1 mRNA (PMID 27935865)
- [N-nitroso-tris-chloroethylurea co-treated with the compound] results in decreased expression of SVOPL mRNA (PMID 27935865)
- [N-nitroso-tris-chloroethylurea co-treated with the compound] results in increased expression of SYN1 mRNA (PMID 27935865)
- the compound inhibits the reaction [[Cadmium Chloride results in increased abundance of Cadmium] which results in decreased expression of SYN2 protein] (PMID 32735850)
- [N-nitroso-tris-chloroethylurea co-treated with the compound] results in decreased expression of SYNPO2 mRNA (PMID 27935865)
- [N-nitroso-tris-chloroethylurea co-treated with the compound] results in decreased expression of SYPL2 mRNA (PMID 27935865)
- [N-nitroso-tris-chloroethylurea co-treated with the compound] results in decreased expression of TAGLN mRNA (PMID 27935865)
- [N-nitroso-tris-chloroethylurea co-treated with the compound] results in increased expression of TARM1 mRNA (PMID 27935865)
- [N-nitroso-tris-chloroethylurea co-treated with the compound] results in decreased expression of TAS2R108 mRNA (PMID 27935865)
- [N-nitroso-tris-chloroethylurea co-treated with the compound] results in decreased expression of TBX15 mRNA (PMID 27935865)
- [N-nitroso-tris-chloroethylurea co-treated with the compound] results in decreased expression of TBX4 mRNA (PMID 27935865)
- [N-nitroso-tris-chloroethylurea co-treated with the compound] results in decreased expression of TCAP mRNA (PMID 27935865)
- [N-nitroso-tris-chloroethylurea co-treated with the compound] results in decreased expression of TCEAL7 mRNA (PMID 27935865)
- [N-nitroso-tris-chloroethylurea co-treated with the compound] results in increased expression of TDH mRNA (PMID 27935865)
- [N-nitroso-tris-chloroethylurea co-treated with the compound] results in decreased expression of TDO2 mRNA (PMID 27935865)
- [N-nitroso-tris-chloroethylurea co-treated with the compound] results in decreased expression of TET1 mRNA (PMID 27935865)
- [N-nitroso-tris-chloroethylurea co-treated with the compound] results in decreased expression of TFF2 mRNA (PMID 27935865)
- [N-nitroso-tris-chloroethylurea co-treated with the compound] results in decreased expression of TG mRNA (PMID 27935865)
- the compound inhibits the reaction [Toluene 2,4-Diisocyanate results in increased expression of TGFB1 protein] (PMID 17015710)
- [N-nitroso-tris-chloroethylurea co-treated with the compound] results in increased expression of TGM7 mRNA (PMID 27935865)
- [N-nitroso-tris-chloroethylurea co-treated with the compound] results in decreased expression of THRSP mRNA (PMID 27935865)
- [N-nitroso-tris-chloroethylurea co-treated with the compound] results in decreased expression of TLR11 mRNA (PMID 27935865)
- [N-nitroso-tris-chloroethylurea co-treated with the compound] results in increased expression of TM4SF19 mRNA (PMID 27935865)
- [N-nitroso-tris-chloroethylurea co-treated with the compound] results in decreased expression of TMEM132C mRNA (PMID 27935865)
- [N-nitroso-tris-chloroethylurea co-treated with the compound] results in decreased expression of TMEM182 mRNA (PMID 27935865)
- [N-nitroso-tris-chloroethylurea co-treated with the compound] results in decreased expression of TMEM200B mRNA (PMID 27935865)
- [N-nitroso-tris-chloroethylurea co-treated with the compound] results in increased expression of TMEM213 mRNA (PMID 27935865)
- [N-nitroso-tris-chloroethylurea co-treated with the compound] results in increased expression of TMEM252 mRNA (PMID 27935865)
- [N-nitroso-tris-chloroethylurea co-treated with the compound] results in decreased expression of TMOD1 mRNA (PMID 27935865)
- [N-nitroso-tris-chloroethylurea co-treated with the compound] results in decreased expression of TMOD4 mRNA (PMID 27935865)
- [the compound co-treated with Buthionine Sulfoximine] results in increased expression of TNF mRNA (PMID 28263783)
- the compound inhibits the reaction [Sodium Glutamate results in increased expression of TNF mRNA] (PMID 27918843)
- [N-nitroso-tris-chloroethylurea co-treated with the compound] results in decreased expression of TNNC2 mRNA (PMID 27935865)
- [N-nitroso-tris-chloroethylurea co-treated with the compound] results in decreased expression of TNNI2 mRNA (PMID 27935865)
- [N-nitroso-tris-chloroethylurea co-treated with the compound] results in decreased expression of TNNT1 mRNA (PMID 27935865)
- [N-nitroso-tris-chloroethylurea co-treated with the compound] results in decreased expression of TNNT3 mRNA (PMID 27935865)
- [N-nitroso-tris-chloroethylurea co-treated with the compound] results in decreased expression of TRARG1 mRNA (PMID 27935865)
- [N-nitroso-tris-chloroethylurea co-treated with the compound] results in decreased expression of TRDN mRNA (PMID 27935865)
- [N-nitroso-tris-chloroethylurea co-treated with the compound] results in decreased expression of TREML1 mRNA (PMID 27935865)
- [N-nitroso-tris-chloroethylurea co-treated with the compound] results in decreased expression of TRIL mRNA (PMID 27935865)
- [N-nitroso-tris-chloroethylurea co-treated with the compound] results in increased expression of TRIM30B mRNA (PMID 27935865)
- [N-nitroso-tris-chloroethylurea co-treated with the compound] results in decreased expression of TRIM54 mRNA (PMID 27935865)
- [N-nitroso-tris-chloroethylurea co-treated with the compound] results in decreased expression of TRPC3 mRNA (PMID 27935865)
- [N-nitroso-tris-chloroethylurea co-treated with the compound] results in decreased expression of TTC41 mRNA (PMID 27935865)
- [N-nitroso-tris-chloroethylurea co-treated with the compound] results in decreased expression of TTN mRNA (PMID 27935865)
- [N-nitroso-tris-chloroethylurea co-treated with the compound] results in increased expression of TUBB3 mRNA (PMID 27935865)
- [N-nitroso-tris-chloroethylurea co-treated with the compound] results in decreased expression of TXLNB mRNA (PMID 27935865)
- [N-nitroso-tris-chloroethylurea co-treated with the compound] results in increased expression of U90926 mRNA (PMID 27935865)
- [N-nitroso-tris-chloroethylurea co-treated with the compound] results in decreased expression of UBE2U mRNA (PMID 27935865)
- [N-nitroso-tris-chloroethylurea co-treated with the compound] results in decreased expression of UNC45B mRNA (PMID 27935865)
- [N-nitroso-tris-chloroethylurea co-treated with the compound] results in decreased expression of USP13 mRNA (PMID 27935865)
- [N-nitroso-tris-chloroethylurea co-treated with the compound] results in decreased expression of VAT1L mRNA (PMID 27935865)
- the compound inhibits the reaction [Toluene 2,4-Diisocyanate results in increased expression of VCAM1 protein] (PMID 17015710)
- [N-nitroso-tris-chloroethylurea co-treated with the compound] results in decreased expression of VTN mRNA (PMID 27935865)
- [N-nitroso-tris-chloroethylurea co-treated with the compound] results in increased expression of VWA2 mRNA (PMID 27935865)
- [N-nitroso-tris-chloroethylurea co-treated with the compound] results in decreased expression of WFDC13 mRNA (PMID 27935865)
- [N-nitroso-tris-chloroethylurea co-treated with the compound] results in decreased expression of WFDC15B mRNA (PMID 27935865)
- [N-nitroso-tris-chloroethylurea co-treated with the compound] results in increased expression of WFDC17 mRNA (PMID 27935865)
- [N-nitroso-tris-chloroethylurea co-treated with the compound] results in decreased expression of WFDC18 mRNA (PMID 27935865)
- [N-nitroso-tris-chloroethylurea co-treated with the compound] results in decreased expression of WNT2B mRNA (PMID 27935865)
- [N-nitroso-tris-chloroethylurea co-treated with the compound] results in decreased expression of WSCD2 mRNA (PMID 27935865)
- [N-nitroso-tris-chloroethylurea co-treated with the compound] results in decreased expression of XCR1 mRNA (PMID 27935865)
- [N-nitroso-tris-chloroethylurea co-treated with the compound] results in decreased expression of XIRP1 mRNA (PMID 27935865)
- [N-nitroso-tris-chloroethylurea co-treated with the compound] results in decreased expression of XIRP2 mRNA (PMID 27935865)
- [N-nitroso-tris-chloroethylurea co-treated with the compound] results in decreased expression of YIPF7 mRNA (PMID 27935865)
- [N-nitroso-tris-chloroethylurea co-treated with the compound] results in decreased expression of ZCCHC18 mRNA (PMID 27935865)
- [N-nitroso-tris-chloroethylurea co-treated with the compound] results in decreased expression of ZCWPW1 mRNA (PMID 27935865)
- [N-nitroso-tris-chloroethylurea co-treated with the compound] results in decreased expression of ZDBF2 mRNA (PMID 27935865)
- [N-nitroso-tris-chloroethylurea co-treated with the compound] results in decreased expression of ZFP354C mRNA (PMID 27935865)
- [N-nitroso-tris-chloroethylurea co-treated with the compound] results in decreased expression of ZFP385C mRNA (PMID 27935865)
- [N-nitroso-tris-chloroethylurea co-treated with the compound] results in decreased expression of ZFP454 mRNA (PMID 27935865)
- [N-nitroso-tris-chloroethylurea co-treated with the compound] results in decreased expression of ZFP521 mRNA (PMID 27935865)
- [N-nitroso-tris-chloroethylurea co-treated with the compound] results in decreased expression of ZFP641 mRNA (PMID 27935865)
- [N-nitroso-tris-chloroethylurea co-treated with the compound] results in decreased expression of ZFP951 mRNA (PMID 27935865)
- [N-nitroso-tris-chloroethylurea co-treated with the compound] results in decreased expression of ZKSCAN4 mRNA (PMID 27935865)
- [N-nitroso-tris-chloroethylurea co-treated with the compound] results in decreased expression of ZPBP mRNA (PMID 27935865)

Effects on cell and tissue processes:
- the compound results in increased adipose tissue development, in Fibroblasts, Cell Line (PMID 9543393)
- the compound inhibits the reaction [[Ascorbic Acid co-treated with beta-glycerophosphoric acid co-treated with Dexamethasone co-treated with INS protein] results in increased alkaline phosphatase activity], in Bone Marrow, Stromal Cells, Cells, Cultured (PMID 32473317)
- the compound affects the reaction [LEPR protein affects apoptotic process], in Testis (PMID 35472412)
- the compound inhibits the reaction [Galactose results in increased apoptotic process], in Brain (PMID 23795773)
- the compound inhibits the reaction [Streptozocin results in decreased cell redox homeostasis], in Brain (PMID 29606029)
- the compound promotes the reaction [[[1-Methyl-3-isobutylxanthine co-treated with INS1 protein] affects cellular lipid metabolic process] which results in increased abundance of Lipids], in 3T3-L1 Cells (PMID 34323617)
- the compound promotes the reaction [[[Dexamethasone co-treated with 1-Methyl-3-isobutylxanthine co-treated with INS1 protein] affects cellular lipid metabolic process] which results in increased abundance of Lipids], in 3T3-L1 Cells (PMID 34323617)
- the compound promotes the reaction [[[Dexamethasone co-treated with 1-Methyl-3-isobutylxanthine co-treated with INS1 protein] affects cellular lipid metabolic process] which results in increased abundance of Lipids], in Skull, Bone Marrow, Stromal Cells, Cell Line (PMID 34323617)
- the compound inhibits the reaction [[Cadmium Chloride results in increased abundance of Cadmium] which results in decreased cognition] (PMID 32735850)
- the compound promotes the reaction [INS protein results in increased establishment of protein localization to plasma membrane], in 3T3-L1 Cells (PMID 30591588)
- the compound promotes the reaction [[INS protein results in increased establishment of protein localization to plasma membrane] which affects the localization of SLC2A4 protein], in 3T3-L1 Cells (PMID 30591588)
- the compound promotes the reaction [[Ascorbic Acid co-treated with beta-glycerophosphoric acid co-treated with Dexamethasone co-treated with INS protein] results in increased fat cell differentiation], in Bone Marrow, Stromal Cells, Cells, Cultured (PMID 32473317)
- the compound promotes the reaction [[Dexamethasone co-treated with 1-Methyl-3-isobutylxanthine co-treated with INS protein] results in increased fat cell differentiation], in 3T3-L1 Cells (PMID 32473317)
- the compound promotes the reaction [[Dexamethasone co-treated with 1-Methyl-3-isobutylxanthine co-treated with INS protein] results in increased fat cell differentiation], in Skull, Bone Marrow, Stromal Cells, Cell Line (PMID 32473317)
- the compound results in increased fat cell differentiation, in 3T3 Cells (PMID 23811337)
- the compound results in increased fat cell differentiation, in 3T3-L1 Cells (PMID 28242381)
- the compound promotes the reaction [INS1 protein results in increased glucose import], in 3T3-L1 Cells (PMID 12496288)
- the compound results in increased glucose import, in 3T3 Cells (PMID 23811337)
- the compound results in increased glucose import, in Blood (PMID 23811337)
- the compound results in increased glucose import, in Muscles, Myoblasts, Cell Line (PMID 28242381)
- the compound results in increased glucose import, in 3T3-L1 Cells (PMID 12496288)
- the compound results in increased glucose import in response to insulin stimulus, in 3T3-L1 Cells (PMID 12496288)
- the compound inhibits the reaction [[[Cadmium Chloride results in increased abundance of Cadmium] which affects glutathione metabolic process] which results in decreased abundance of Glutathione], in Hippocampus (PMID 32735850)
- the compound inhibits the reaction [[[Cadmium Chloride results in increased abundance of Cadmium] which affects lipid catabolic process] which results in increased abundance of Malondialdehyde], in Hippocampus (PMID 32735850)
- the compound inhibits the reaction [[LEPR protein affects lipid catabolic process] which affects the abundance of 4-hydroxy-2-nonenal], in Testis (PMID 35472412)
- the compound inhibits the reaction [[Cadmium Chloride results in increased abundance of Cadmium] which results in decreased locomotion involved in locomotory behavior] (PMID 32735850)
- the compound affects the reaction [LEPR protein affects male gonad development], in Testis (PMID 35472412)
- the compound inhibits the reaction [Streptozocin results in increased membrane lipid catabolic process], in Brain (PMID 29606029)
- [Dexamethasone co-treated with INS protein co-treated with the compound] results in increased positive regulation of fat cell differentiation, in 3T3-L1 Cells (PMID 17290005)
- the compound promotes the reaction [[Dexamethasone co-treated with INS protein co-treated with 1-Methyl-3-isobutylxanthine] results in increased positive regulation of fat cell differentiation], in 3T3-L1 Cells (PMID 15273253)
- [Dexamethasone co-treated with INS protein co-treated with the compound] results in increased positive regulation of lipid storage, in 3T3-L1 Cells (PMID 17290005)
- the compound promotes the reaction [[Dexamethasone co-treated with INS protein co-treated with 1-Methyl-3-isobutylxanthine] results in increased positive regulation of lipid storage], in 3T3-L1 Cells (PMID 15273253)
- the compound inhibits the reaction [Particulate Matter results in increased positive regulation of microglial cell activation], in Microglia, Cells, Cultured (PMID 27543421)
- the compound inhibits the reaction [[Particulate Matter results in increased positive regulation of microglial cell activation] which results in increased positive regulation of neuron death], in Cerebellar Cortex, Neurons, Cells, Cultured (PMID 27543421)
- the compound inhibits the reaction [Vehicle Emissions results in increased positive regulation of microglial cell activation], in Microglia, Cells, Cultured (PMID 27543421)
- the compound inhibits the reaction [[Vehicle Emissions results in increased positive regulation of microglial cell activation] which results in increased positive regulation of neuron death], in Cerebellar Cortex, Neurons, Cells, Cultured (PMID 27543421)
- the compound inhibits the reaction [Streptozocin results in increased reactive oxygen species biosynthetic process], in Brain (PMID 29606029)
- the compound results in increased regulation of cell size, in Adipocytes, White (PMID 20723549)
- the compound results in increased regulation of organ growth, in Abdominal Fat (PMID 20723549)
- the compound results in increased regulation of organ growth, in Subcutaneous Fat (PMID 20723549)
- the compound inhibits the reaction [Streptozocin results in increased sensory perception of pain], in Nervous System (PMID 29606029)
- the compound inhibits the reaction [[Cadmium Chloride results in increased abundance of Cadmium] which results in decreased superoxide dismutase activity], in Hippocampus (PMID 32735850)

Compound: Pioglitazone (MeSH D000077205)
